Mcfd2, Lman1 mouse PMID:29735583
Organism: Mus musculus
Type: Gene Ontology causal activity model

Activities in causal order:
1. activity of Mcfd2 [mutant phenotype: PMID 29735583]
   is causally upstream of or within step 2 (gene expression) [mutant phenotype: PMID 29735583]
2. gene expression
   occurs in: plasma [PMID 29735583]
3. activity of Lman1 [mutant phenotype: PMID 29735583]
   is causally upstream of or within step 4 (gene expression) [mutant phenotype: PMID 29735583]
4. gene expression
   occurs in: plasma [PMID 29735583]
5. activity of Lman1 [mutant phenotype: PMID 29735583]
   is causally upstream of or within in utero embryonic development [mutant phenotype: PMID 29735583]
Other statements:
- Lman1
- Mcfd2
- gene expression
- molecular_function
- plasma

Gene products: Lman1, Mcfd2